Regulon: YhgD regulon
Species: Anoxybacillus flavithermus WK1
Database: RegPrecise 3
Regulator family: TetR
Regulator locus tag: Aflv_2277
Regulog: YhgD - Bacillales
Regulator type: Transcription factor
Size: 1 genes in 1 operons
Method: comparative genomics reconstruction; positions are relative to the first gene's start codon

Regulated operons:
Operon yhgE
  Site: TGACTAAATGAACAAATTGGTCA at -48 (score 6.4)
  yhgE (Aflv_2276): Predicted membrane protein
